Caption: A model presenting the three known stages of R protein-induced PCD in plant defense. The three stages of R protein-mediated PCD include the following. (1) Effector delivery and recognition: P. syringae (Ps) delivers effector proteins into the host cell via the type III secretion system. Interaction of a specific type III effector with host effector target (ET) proteins is shown. R protein guarding the ET proteins indirectly recognizes the type III effector. (2) Signal-competent state and transduction: R protein forms a dynamic complex with other host proteins like HSP90, RAR1, and an F-box protein, SGT1b. SGT1b interacts with SKP1, a component of the CUL1 E3 Ub ligase, to modify R proteins and/or other regulators of the resistance response. (3) PCD execution through the PBA1-dependent vacuolar release: The caspase-3-like activity of PBA1 is triggered by the R protein through an unknown mechanism. A negative regulator of tonoplast and cytoplasmic membrane fusion is removed by PBA1 through either a Ub-dependent (26S) or a Ub-independent (20S) pathway. The release of the vacuolar content into the apoplast inhibits bacterial growth and causes host PCD.
Paper: A kiss of death—proteasome-mediated membrane fusion and programmed cell death in plant defense against bacterial infection. Karolina Pajerowska-Mukhtar, et al. Genes Dev. 2009 Nov 1;23(21):2449-2454. PMC2779745, F1
Pathway figure: A model presenting the three known stages of R protein-induced PCD in plant defense
